Tbx1 Regulates Progenitor Cell Proliferation in the Dental Epithelium by Modulating PITX2 Activation of p21.
Tbx1 Regulates Progenitor Cell Proliferation in the Dental Epithelium by Modulating PITX2 Activation of p21. Huojun Cao, et al. Dev Biol. ;347(2):289-300. PMC3334818, Fig. 10

Tbx1 regulates cell proliferation in the cervical loop either by activating the Fgf signaling pathway or by attenuating PITX2 activation of p21 expression.

Possible Homo sapiens genes, matched automatically to the figure's text: FGF19, FGF9, FGF16, FGF12, FGF17, FGF10, FGF8, FGF11, FGF18, FGF7, FGF14, FGF22, FGF6, FGF4, FGF21, FGF13, FGF23, FGF5, FGF2, FGF1, TBX1, FGF20, FGF3, PITX2
